An enzyme

Reaction:
- FAD + [protein]-L-threonine = [protein]-FMN-L-threonine + AMP

Reactions in KEGG:
- FAD + [Protein]-L-threonine <=> [Protein]-FMN-L-Threonine + AMP (R10613)

Substrates:
- FAD; [protein]-L-threonine

Products:
- [protein]-FMN-L-threonine; AMP

This enzyme is FAD:protein FMN transferase.
EC 2.7.1.180
Class: Transferases > Transferring phosphorus-containing groups > Phosphotransferases with an alcohol group as acceptor
Systematic name: FAD:protein riboflavin-5'-phosphate transferase
Also called: flavin transferase; apbE (gene name)

Comment:
- The enzyme catalyses the transfer of the FMN portion of FAD and its covalent binding to the hydroxyl group of an L-threonine residue in a target flavin-binding protein such as the B and C subunits of EC 7.2.1.1, NADH:ubiquinone reductase (Na+-transporting). Requires Mg2+.

Orthologs:
- FAD:protein FMN transferase (apbE, K03734): E. coli ftp

History:
- EC 2.7.1.180 created 2013, modified 2018

References:
- Bertsova YV et al. Alternative pyrimidine biosynthesis protein ApbE is a flavin transferase catalyzing covalent attachment of FMN to a threonine residue in bacterial flavoproteins. J Biol Chem 288:14276-86 (2013) PMID:23558683
